MNXR120825: mycoketide kinase

Reaction: a mycoketide (MNXM164468) + ATP (MNXM3) = a mycoketide phosphate (MNXM164470) + ADP (MNXM40333)
Not balanced or not checked.
Compounds:
- a mycoketide (MNXM164468; metacycM:Mycoketides), C30H61O*, charge 0, SMILES [*]CCCCC[C@H](C)CCC[C@H](C)CCC[C@H](C)CCC[C@H](C)CCC[C@H](C)CCCO
- ATP (MNXM3; chebi:30616), C10H12N5O13P3, charge -4, SMILES NC1=NC=NC2=C1N=CN2[C@@H]1O[C@H](COP(=O)([O-])OP(=O)([O-])OP(=O)([O-])[O-])[C@@H](O)[C@H]1O
- a mycoketide phosphate (MNXM164470; metacycM:Mycoketide-Phosphates), C30H60O4P*, charge -2, SMILES [*]CCCCC[C@H](C)CCC[C@H](C)CCC[C@H](C)CCC[C@H](C)CCC[C@H](C)CCCOP(=O)([O-])[O-]
- ADP (MNXM40333; chebi:456216), C10H12N5O10P2, charge -3, SMILES NC1=NC=NC2=C1N=CN2[C@@H]1O[C@H](COP(=O)([O-])OP(=O)([O-])[O-])[C@@H](O)[C@H]1O
EC numbers: 2.7.1.M2

The same reaction in each source database:
- MetaCyc RXN-17310 (mycoketide kinase): a mycoketide + ATP => a mycoketide phosphate + ADP + H+
